A drug

[Properties]
- Formula: C15H14O3
- Exact mass: 242.0943
- Mol weight: 242.27

[Efficacy]
- Analgesic, Anti-inflammatory, COX inhibitor

[Targets]
- PTGS1 (COX1)
- PTGS2 (COX2)

[Pathways of the targets]
- Arachidonic acid metabolism (hsa00590)

[Class]
- Anti-inflammatory
- DG01504  Nonsteroidal anti-inflammatory drug (NSAID)
- DG01908  Anti-inflammatory drug, propionic acid derivative

The drug described above: Fenoprofen (USAN/INN)
KEGG drug D02350

[Classification]
- Anatomical Therapeutic Chemical (ATC) classification > M MUSCULO-SKELETAL SYSTEM > M01 ANTIINFLAMMATORY AND ANTIRHEUMATIC PRODUCTS > M01A ANTIINFLAMMATORY AND ANTIRHEUMATIC PRODUCTS, NON-STEROIDS > M01AE Propionic acid derivatives > M01AE04 Fenoprofen
- Drug groups > Anti-inflammatory > DG01504  Nonsteroidal anti-inflammatory drug (NSAID) > DG01908  Anti-inflammatory drug, propionic acid derivative > DG00754  Fenoprofen
- Target-based classification of drugs > Enzymes > Oxidoreductases (EC1) > Prostaglandin synthase > PTGS1 (COX1)
- Target-based classification of drugs > Enzymes > Oxidoreductases (EC1) > Prostaglandin synthase > PTGS2 (COX2)

[Comment]
- Propionic acid derivative
- Same as: C06997
- ATC code: M01AE04
- Chemical structure group: DG00754
- Product (DG00754): D00968<US>

[Cross-references]
- CAS: 31879-05-7
- PubChem: 7849409
- ChEBI: 5004
- LigandBox: D02350
- NIKKAJI: J252.831B
